Malonyl-CoA biosynthesis in Salmonella newport (strain SL254)

Class: Lipid metabolism

Sub-pathway: malonyl-CoA from acetyl-CoA
Step 1 of 1: Acetyl-coenzyme A carboxylase carboxyl transferase subunit alpha, gene accA (SNSL254_A0254), UniProt B4SV14, EC 2.1.3.15
  N(6)-carboxybiotinyl-L-lysyl-[protein] + acetyl-CoA = N(6)-biotinyl-L-lysyl-[protein] + malonyl-CoA [RHEA:54728]
  Location: Cytoplasm
  Function: Component of the acetyl coenzyme A carboxylase (ACC) complex. First, biotin carboxylase catalyzes the carboxylation of biotin on its carrier protein (BCCP) and then the CO(2) group is transferred by the carboxyltransferase to acetyl-CoA to form malonyl-CoA.
  Evidence for the pathway: by sequence model
Step 1 of 1: Acetyl-coenzyme A carboxylase carboxyl transferase subunit beta, gene accD (SNSL254_A2554), UniProt B4SZN8, EC 2.1.3.15
  N(6)-carboxybiotinyl-L-lysyl-[protein] + acetyl-CoA = N(6)-biotinyl-L-lysyl-[protein] + malonyl-CoA [RHEA:54728]
  Cofactors: Zn(2+)
  Location: Cytoplasm
  Function: Component of the acetyl coenzyme A carboxylase (ACC) complex. Biotin carboxylase (BC) catalyzes the carboxylation of biotin on its carrier protein (BCCP) and then the CO(2) group is transferred by the transcarboxylase to acetyl-CoA to form malonyl-CoA.
  Evidence for the pathway: by sequence model
